Organism: Homo sapiens

Complexes listed under this subunit:
1. [this subunit] x4 [PDB; PDB:3dlx]

Subunit: OXCT1